Equation: 7,8-dihydroneopterin = 6-hydroxymethyl-7,8-dihydropterin + glycolaldehyde
Participants:
- 7,8-dihydroneopterin: CHEBI:17001; formula C9H13N5O4, charge 0; SMILES Nc1nc2c(c(=O)[nH]1)N=C([C@H](O)[C@H](O)CO)CN2
- 6-hydroxymethyl-7,8-dihydropterin [2-amino-6-(hydroxymethyl)-7,8-dihydropteridin-4-one]: CHEBI:44841; formula C7H9N5O2, charge 0; SMILES Nc1nc2c(c(=O)[nH]1)N=C(CO)CN2
- glycolaldehyde: CHEBI:17071; formula C2H4O2, charge 0; SMILES O=CCO
Reaction SMILES (left to right): NC1=NC2=C(N=C([C@H](O)[C@H](O)CO)CN2)C(=O)N1>>NC1=NC2=C(N=C(CO)CN2)C(=O)N1.[H]C(=O)CO
Status: approved, chemically balanced.

Enzymes curated in Swiss-Prot (43 proteins, 41 organisms):
- Arabidopsis thaliana (Mouse-ear cress): FOLB3 (Q6GKX5; by similarity); FOLB2 (Q9FM54; experimental; PMID:15107504); FOLB1 (Q9SF23; experimental; PMID:15107504, PMID:15165863)
- Escherichia coli (strain K12): folB (P0AC16; experimental; PMID:9651328)
- Haemophilus influenzae (strain ATCC 51907 / DSM 11121 / KW20 / Rd): folB (P46362; experimental; PMID:9651328)
- Methanocaldococcus jannaschii (strain ATCC 43067 / DSM 2661 / JAL-1 / JCM 10045 / NBRC 100440) (Methanococcus jannaschii): mptD (Q57851; experimental; PMID:22931285, PMID:24982305)
- Mycobacterium tuberculosis (strain ATCC 25618 / H37Rv): folB (P9WNC5; experimental; PMID:15876368, PMID:23150985, PMID:24855650)
- Pneumocystis carinii: fol1 (P29251; experimental; PMID:7543066, PMID:7950384, PMID:8397083)
- Saccharomyces cerevisiae (strain ATCC 204508 / S288c) (Baker's yeast): FOL1 (P53848; experimental; PMID:15169867)
- Staphylococcus aureus: folB (P56740; experimental; PMID:9586996)
- Streptococcus pneumoniae serotype 4 (strain ATCC BAA-334 / TIGR4): sulD (P22291; experimental; PMID:8385663)
- Bacillus subtilis (strain 168): folB (P28823; by similarity)
- Chlamydia muridarum (strain MoPn / Nigg): folB (Q9PJC6)
- Chlamydia pneumoniae (Chlamydophila pneumoniae): folB (Q9Z7E9)
- Chlamydia trachomatis serovar D (strain ATCC VR-885 / DSM 19411 / UW-3/Cx): folB (O84620)
- Dictyostelium discoideum (Social amoeba): fol1 (Q54YD9; by similarity)
- Escherichia coli O6:H1 (strain CFT073 / ATCC 700928 / UPEC): folB (P0AC17; by similarity)
- Methanopyrus kandleri (strain AV19 / DSM 6324 / JCM 9639 / NBRC 100938): mptD (Q8TX89; by sequence model)
- Methylorubrum extorquens (strain ATCC 14718 / DSM 1338 / JCM 2805 / NCIMB 9133 / AM1) (Methylobacterium extorquens): folB (P71513; by similarity)
- Mycobacterium bovis (strain ATCC BAA-935 / AF2122/97): folB (P0A581; by similarity)
- Mycobacterium leprae (strain TN): folB (O69529; by similarity)
- Mycobacterium tuberculosis (strain CDC 1551 / Oshkosh): folB (P9WNC4; by similarity)
- Picrophilus torridus (strain ATCC 700027 / DSM 9790 / JCM 10055 / NBRC 100828 / KAW 2/3): mptD (Q6L2J9; by sequence model)
- Schizosaccharomyces pombe (strain 972 / ATCC 24843) (Fission yeast): fol1 (Q4LB35; by similarity)
- Shigella flexneri: folB (P0AC18; by similarity)
- Staphylococcus aureus (strain COL): folB (Q5HIG0; by similarity)
- Staphylococcus aureus (strain MRSA252): folB (Q6GJF6; by similarity)
- Staphylococcus aureus (strain MSSA476): folB (Q6GBX3; by similarity)
- Staphylococcus aureus (strain MW2): folB (P64147; by similarity)
- Staphylococcus aureus (strain Mu50 / ATCC 700699): folB (P64145; by similarity)
- Staphylococcus aureus (strain N315): folB (P64146; by similarity)
- Staphylococcus epidermidis (strain ATCC 12228 / FDA PCI 1200): folB (Q8CMT8; by similarity)
- Staphylococcus epidermidis (strain ATCC 35984 / DSM 28319 / BCRC 17069 / CCUG 31568 / BM 3577 / RP62A): folB (Q5HRN9; by similarity)
- Staphylococcus haemolyticus: folB (Q59920; by similarity)
- Streptococcus pneumoniae (strain ATCC BAA-255 / R6): sulD (P59657; by similarity)
- Streptococcus pyogenes: folB (P0C0G4; by similarity)
- Streptococcus pyogenes serotype M1: folB (P0C0G5; by similarity)
- Streptococcus pyogenes serotype M18 (strain MGAS8232): folB (P0A3E2; by similarity)
- Streptococcus pyogenes serotype M3 (strain ATCC BAA-595 / MGAS315): folB (P0DB12; by similarity)
- Streptococcus pyogenes serotype M3 (strain SSI-1): folB (P0DB13; by similarity)
- Streptococcus pyogenes serotype M6 (strain ATCC BAA-946 / MGAS10394): folB (Q5XCA7; by similarity)
- Streptomyces coelicolor (strain ATCC BAA-471 / A3(2) / M145): folB (Q9X8I0; by similarity)
- Synechocystis sp. (strain ATCC 27184 / PCC 6803 / Kazusa): folB (P74342; by similarity)

Literature: PMID:12039964, PMID:24982305, PMID:25264482, PMID:8385663, PMID:15107504, PMID:9651328, PMID:15169867, PMID:23150985, PMID:4912541, PMID:9586996

Enzyme classification: EC 4.1.2.25, dihydroneopterin aldolase
Gene Ontology function: GO:0004150 dihydroneopterin aldolase activity
Cross-references: EcoCyc H2NEOPTERINALDOL-RXN; MetaCyc H2NEOPTERINALDOL-RXN; KEGG R03504
Rhea entry RHEA:10540.
